Organism: Homo sapiens
Source: CollecTRI2
Regulator class: DNA-binding transcription factor
Content: signed links from curated resources and from text mining of abstracts (ExTRI2); counts in brackets are statements of an increase or a decrease

Activated targets (13):
- CXCR4 (C-X-C motif chemokine receptor 4): ExTRI2; PMID 36565839
- GP2 (glycoprotein 2): ExTRI2; PMID 30877171
- GSK3B (glycogen synthase kinase 3 beta): ExTRI2; PMID 38046159
- GJA1 (gap junction protein alpha 1): ExTRI2 (2 up, 0 down); PMID 30080944, 33088929
- VNN1 (vanin 1): Pavlidis2021; PMID 15590666
- GOLPH3 (golgi phosphoprotein 3): ExTRI2 (4 up, 0 down); PMID 32307911
- FOXK2 (forkhead box K2): SIGNOR (2 up, 0 down); PMID 32550913
- FZD7 (frizzled class receptor 7): ExTRI2; PMID 29071717
- AMH (anti-Mullerian hormone): ExTRI2, NTNU Curated (6 up, 0 down); PMID 12732652, 14689607, 27611740, 14684985, 15625693
- CLDN3 (claudin 3): ExTRI2 (2 up, 0 down); PMID 23595903
- SOX10 (SRY-box transcription factor 10): ExTRI2 (4 up, 0 down); PMID 22837482, 21775416
- GFAP (glial fibrillary acidic protein): ExTRI2; PMID 34677001
- FZD6 (frizzled class receptor 6): ExTRI2; PMID 38046159

Repressed targets (8):
- AKT1 (AKT serine/threonine kinase 1): ExTRI2; PMID 28880896
- FOXL2 (forkhead box L2): ExTRI2; PMID 22837482
- MTOR (mechanistic target of rapamycin kinase): ExTRI2; PMID 28880896
- MYOD1 (myogenic differentiation 1): ExTRI2; PMID 12782625
- SPARC (secreted protein acidic and cysteine rich): ExTRI2; PMID 35173526
- MYOG (myogenin): ExTRI2, NTNU Curated (0 up, 2 down); PMID 12782625
- DLK1 (delta like non-canonical Notch ligand 1): ExTRI2; PMID 19286648
- CASP3 (caspase 3): ExTRI2; PMID 32411596

Targets with no sign in the literature, given a positive sign by the database's default rules (15):
- GPX1 (glutathione peroxidase 1): ExTRI2; PMID 32411596
- CDKN2A (cyclin dependent kinase inhibitor 2A): ExTRI2; PMID 32550913
- COL10A1 (collagen type X alpha 1 chain): ExTRI2; PMID 24449344
- ESRRG (estrogen related receptor gamma): ExTRI2; PMID 34058415
- LDHA (lactate dehydrogenase A): ExTRI2; PMID 32550913
- COL1A1 (collagen type I alpha 1 chain): ExTRI2; PMID 15753123
- IGF1 (insulin like growth factor 1): ExTRI2; PMID 19286648
- HGF (hepatocyte growth factor): ExTRI2; PMID 35195773
- CLDN23 (claudin 23): DoRothEA_A
- BEST1 (bestrophin 1): ExTRI2, NTNU Curated; PMID 20530484
- FOXK1 (forkhead box K1): ExTRI2; PMID 32550913
- LEP (leptin): ExTRI2; PMID 19286648
- EZH2 (enhancer of zeste 2 polycomb repressive complex 2 subunit): ExTRI2; PMID 35173526
- HMOX1 (heme oxygenase 1): ExTRI2; PMID 32411596
- HK2 (hexokinase 2): ExTRI2; PMID 32550913

Regulator: SOX8 (SRY-box transcription factor 8)
